Organism: Homo sapiens

Ligands in cell-cell communication lists:
1. PRLH (Prolactin-releasing peptide): listed by CellChatDB (via LIANA), CellChatDB v2, CellPhoneDB (via LIANA), CellPhoneDB v5, CellTalkDB, Cellinker (via LIANA), ConnectomeDB2025, Guide to Pharmacology (via LIANA), HPMR (via LIANA), LIANA consensus, LRdb, NicheNet v1, NicheNet v2, OmniPath ligrecextra, Pavlicev 2017, Qiao 2014, Ramilowski 2015, connectomeDB2020, iTALK; PRLH signalling; secreted signaling; KEGG: hsa04080; Signaling by Prolactin; ligand-receptor; secreted ligand; literature supported; stimulation; PMID 11030716, 12606605, 9607765, 10475064
2. NPY (Pro-neuropeptide Y): listed by Baccin 2019 (via LIANA), CellPhoneDB v5, CellTalkDB, Cellinker (via LIANA), ConnectomeDB2025, Guide to Pharmacology (via LIANA), LIANA consensus, LRdb, NicheNet v1, NicheNet v2, OmniPath ligrecextra, Ramilowski 2015, connectomeDB2020, iTALK; Signaling by Pro-neuregulin; ligand-receptor; secreted ligand; literature supported; inhibition; PMID 15885496
3. PTHLH (Parathyroid hormone-related protein): listed by Baccin 2019 (via LIANA), CellPhoneDB (via LIANA), CellPhoneDB v5, Guide to Pharmacology (via LIANA), LIANA consensus, LRdb, NicheNet v1, NicheNet v2, OmniPath ligrecextra, Ramilowski 2015, iTALK; Signaling by Parathyroid hormone; ligand-receptor; literature supported; stimulation
4. (-)-Morphine: listed by MetaLinksDB; metabolite binding; score 605
5. 2-Arachidonyl Glycerol ether: listed by MetaLinksDB; metabolite binding; score 205
6. Acetaldehyde: listed by MetaLinksDB; metabolite binding; score 322
7. Adenosine: listed by MetaLinksDB; metabolite binding; score 237
8. Alfentanil: listed by MetaLinksDB; metabolite binding; score 273
9. Amitriptyline: listed by MetaLinksDB; metabolite binding; score 286
10. Amoxapine: listed by MetaLinksDB; metabolite binding; score 214
11. Amphetamine: listed by MetaLinksDB; metabolite binding; score 275
12. Anandamide: listed by MetaLinksDB; metabolite binding; score 211
13. Carvedilol: listed by MetaLinksDB; metabolite binding; score 274
14. Chlorpromazine: listed by MetaLinksDB; metabolite binding; score 267
15. Ciprofloxacin: listed by MetaLinksDB; metabolite binding; score 282
16. Clenbuterol: listed by MetaLinksDB; metabolite binding; score 276
17. Cyclohexylamine: listed by MetaLinksDB; metabolite binding; score 307
18. D-Mannose: listed by MetaLinksDB; metabolite binding; score 322
19. Desipramine: listed by MetaLinksDB; metabolite binding; score 280
20. Dopamine: listed by MetaLinksDB; metabolite binding; score 274
21. Glycine: listed by MetaLinksDB; metabolite binding; score 283
22. Histamine: listed by MetaLinksDB; metabolite binding; score 374; metabolite activation
23. Norepinephrine: listed by MetaLinksDB; metabolite binding; score 249
24. Nortriptyline: listed by MetaLinksDB; metabolite binding; score 286
25. Oxymetazoline: listed by MetaLinksDB; metabolite binding; score 270
26. PA(16:0/16:0): listed by MetaLinksDB; metabolite binding; score 322
27. PE(16:0/16:0): listed by MetaLinksDB; metabolite binding; score 322
28. Palmitic acid: listed by MetaLinksDB; metabolite binding; score 467; metabolite activation
29. Polyoxyethylene 40 monostearate: listed by MetaLinksDB; metabolite binding; score 287
30. Prazosin: listed by MetaLinksDB; metabolite binding; score 366
31. Prostaglandin E1: listed by MetaLinksDB; metabolite binding; score 271
32. Prostaglandin E2: listed by MetaLinksDB; metabolite binding; score 309
33. Retinal: listed by MetaLinksDB; metabolite binding; score 322
34. Serotonin: listed by MetaLinksDB; metabolite binding; score 310
35. Tamsulosin: listed by MetaLinksDB; metabolite binding; score 325
36. Thioproperazine: listed by MetaLinksDB; metabolite binding; score 275
37. Thymidine: listed by MetaLinksDB; metabolite binding; score 205
38. Trazodone: listed by MetaLinksDB; metabolite binding; score 209
39. Trehalose: listed by MetaLinksDB; metabolite binding; score 322
40. Valsartan: listed by MetaLinksDB; metabolite binding; score 417; metabolite activation
41. beta-Ionone: listed by MetaLinksDB; metabolite binding; score 322

Receptor: PRLHR
Protein name: Prolactin-releasing peptide receptor